A KEGG ortholog group

Pathways:
Mismatch repair (map03430)
Homologous recombination (map03440)

Functional classification:
KEGG Orthology (KO) > Brite Hierarchies > Protein families: genetic information processing > DNA replication proteins
KEGG Orthology (KO) > Brite Hierarchies > Protein families: genetic information processing > DNA repair and recombination proteins
DNA replication proteins > Eukaryotic type > DNA Replication Elongation Factors > Other elongation factors
DNA repair and recombination proteins > Eukaryotic type > SSBR (single strand breaks repair) > MMR (mismatch excision repair) > Other MMR factors

Name of this ortholog: exonuclease 1
KEGG ortholog K10746
Symbol: EXO1
EC: 3.1.-.-

Genes in model organisms:
Homo sapiens (human): EXO1
Mus musculus (house mouse): Exo1
Drosophila melanogaster (fruit fly): tos
Caenorhabditis elegans (nematode): exo-1
Saccharomyces cerevisiae (budding yeast): EXO1
Arabidopsis thaliana (thale cress): AT1G18090, AT1G29630
Rattus norvegicus (rat): Exo1
Danio rerio (zebrafish): exo1
Schizosaccharomyces pombe (fission yeast): exo1
Oryza sativa japonica (Japanese rice): EXO-1

References:
Nielsen FC et al. Characterization of human exonuclease 1 in complex with mismatch repair proteins, subcellular localization and association with PCNA. Oncogene 23:1457-68 (2004) doi:10.1038/sj.onc.1207265
Kirkpatrick DT et al. Decreased meiotic intergenic recombination and increased meiosis I nondisjunction in exo1 mutants of Saccharomyces cerevisiae. Genetics 156:1549-57 (2000)
Cotta-Ramusino C et al. Exo1 processes stalled replication forks and counteracts fork reversal in checkpoint-defective cells. Mol Cell 17:153-9 (2005) doi:10.1016/j.molcel.2004.11.032
